10H-3,6-diazaphenothiazine
Homo sapiens, Comparative Toxicogenomics Database, MeSH C000627785

Effects on cell and tissue processes:
- 10H-3,6-diazaphenothiazine results in decreased cell chemotaxis, in MCF-7 Cells (PMID 32619082)
- 10H-3,6-diazaphenothiazine affects cellular metabolic process, in HEK293 Cells (PMID 32619082)
- 10H-3,6-diazaphenothiazine affects cellular metabolic process, in Breast, Epithelial Cells, Cell Line (PMID 32619082)
- 10H-3,6-diazaphenothiazine results in decreased cellular metabolic process, in MCF-7 Cells (PMID 32619082)
- [10H-3,6-diazaphenothiazine results in increased negative regulation of mitotic cell cycle] which results in decreased G0 to G1 transition, in MCF-7 Cells (PMID 32619082)
- [10H-3,6-diazaphenothiazine results in increased negative regulation of mitotic cell cycle] which results in increased mitotic S phase, in MCF-7 Cells (PMID 32619082)
- 10H-3,6-diazaphenothiazine results in increased negative regulation of mitotic cell cycle, in MCF-7 Cells (PMID 32619082)
